Ubiquinone biosynthesis in Xenopus laevis (African clawed frog)

Class: Cofactor biosynthesis

Member: Ubiquinone biosynthesis protein COQ4 homolog, mitochondrial, gene coq4, UniProt A9JS49, EC 4.1.1.130
  a 4-hydroxy-3-methoxy-5-(all-trans-polyprenyl)benzoate + H(+) = a 2-methoxy-6-(all-trans-polyprenyl)phenol + CO2 [RHEA:81179]
  Cofactors: Zn(2+)
  Location: Mitochondrion inner membrane; Peripheral membrane protein; Matrix side
  Function: Lyase that catalyzes the C1-decarboxylation of 4-hydroxy-3-methoxy-5-(all-trans-polyprenyl)benzoic acid into 2-methoxy-6-(all-trans-polyprenyl)phenol during ubiquinone biosynthesis.
  Evidence for the pathway: by sequence model
Member: 2-methoxy-6-polyprenyl-1,4-benzoquinol methylase, mitochondrial, gene coq5, UniProt Q4V7R3, EC 2.1.1.201
  a 2-methoxy-6-(all-trans-polyprenyl)benzene-1,4-diol + S-adenosyl-L-methionine = a 5-methoxy-2-methyl-3-(all-trans-polyprenyl)benzene-1,4-diol + S-adenosyl-L-homocysteine + H(+) [RHEA:28286]
  Location: Mitochondrion inner membrane; Peripheral membrane protein; Matrix side
  Evidence for the pathway: by sequence model
Member: Ubiquinone biosynthesis protein COQ9-A, mitochondrial, gene coq9-a, UniProt Q3B8B2
  Location: Mitochondrion
  Function: Membrane-associated protein that warps the membrane surface to access and bind aromatic isoprenes with high specificity, including ubiquinone (CoQ) isoprene intermediates and presents them directly to COQ7, therefore facilitating the COQ7-mediated hydroxylase step. Participates in the biosynthesis of coenzyme Q, also named ubiquinone, an essential lipid-soluble electron transporter for aerobic cellular respiration.
  Evidence for the pathway: by similarity
Member: Ubiquinone biosynthesis protein COQ9-B, mitochondrial, gene coq9-b, UniProt Q5PPX7
  Location: Mitochondrion
  Function: Membrane-associated protein that warps the membrane surface to access and bind aromatic isoprenes with high specificity, including ubiquinone (CoQ) isoprene intermediates and presents them directly to COQ7, therefore facilitating the COQ7-mediated hydroxylase step. Participates in the biosynthesis of coenzyme Q, also named ubiquinone, an essential lipid-soluble electron transporter for aerobic cellular respiration.
  Evidence for the pathway: by similarity
